Models of ZmTH1 and ZmTMPS1 roles in maize VB1 synthesis and growth
ZmTH1 Is Vital for Healthy Plant Growth and Promotes Cold/Drought Tolerance by Regulating Thiamin Diphosphate‐Dependent Metabolisms in Maize. Tengfei Zhang, et al. Plant Biotechnol J. 2026 Mar;24(3). PMC12946460, F7

Models of ZmTH1 and ZmTMPS1 roles in maize VB1 synthesis and growth. (a) In WT plants, ZmTH1 and ZmTMPS1 contribute to TMP synthesis. ZmTH1 functions continuously in the chloroplast, whereas ZmTMPS1 functions in the cytosol and nucleus after the V8 stage. VB1s, synthesised by TH2, are converted to TDPs by TPK, which then bind to TDP‐dependent enzymes in various organelles, ensuring proper pathway function and promoting healthy growth. (b) In pldg1, Zmth1 synthesises limited HMP‐PPs and cannot produce TMP. ZmTMPS1 initiates minimal TMP synthesis from an earlier stage, resulting in restricted VB1s and TDPs production. The reduced TDP binding to TDP‐dependent enzymes leads to decreased enzyme activity, disrupted pathways and impaired growth. (c) pldg1 displays seedling chlorosis and stunted adult growth. VB1 supplementation restores TMP, VB1 and TDP levels, enhancing TDP‐dependent enzyme activity and normalising pldg1 growth. In WT, VB1 application or ZmTH1‐OE increases TMP and VB1 levels and TDP‐dependent enzyme activity, potentially enhancing pathway efficiency and plant immunity, thereby improving seedling tolerance to cold and drought, and possibly other stresses. (d) Exogenous DX alleviates the lethal albino symptom in ZmTH1‐ko line by restoring the MEP pathway. ALS, acetolactate synthase; BCAA, branched chain amino acids; BCKDH, branched chain keto‐acid dehydrogenase; DXS, 1‐deoxy‐D‐xylulose‐5‐phosphate synthase; HET‐P, hydroxyethylthiazole phosphate; HMP‐P, hydroxymethylpyrimidine phosphate; HMP‐PP, hydroxymethylpyrimidine pyrophosphate; ko, Knockout; MEP, methylerythritol phosphate; OE, Overexpression; PDC, pyruvate decarboxylase; PDH, pyruvate dehydrogenase; PPP, pentose phosphate pathway; TCA, tricarboxylic acid; TDP, thiamin diphosphate; TK, transketolase; TMP, thiamine monophosphate; V8, vegetative 8 stage; VB1, vitamin B1; α‐KGDH, α‐ketoglutarate dehydrogenase. Dashed lines and question marks indicate interactions that are hypothetical and have not yet been experimentally confirmed

Candidate Homo sapiens genes, from OCR of the figure and alias matching: PDC, TMPO, TCP1
